# Cga+Tshb
Organism: Mus musculus

Receptors in cell-cell communication lists:
1. Tshr (Thyrotropin receptor): listed by CellChatDB v2; TSH signalling; non-protein signaling; PMID 12045259